febrifugine
Homo sapiens, Comparative Toxicogenomics Database, MeSH C001207

Febrifugine results in decreased expression of mRNA:
- DHCR24, DHCR7, LDLR, LSS, SQLE (PMID 38431229)

Febrifugine results in decreased expression of protein:
- DHCR7, MKI67, SQLE (PMID 38431229)

Effects on cell and tissue processes:
- febrifugine results in increased apoptotic process, in Urinary Bladder, Cell Line, Tumor (PMID 38431229)
- febrifugine results in decreased cell population proliferation, in Urinary Bladder, Cell Line, Tumor (PMID 38431229)
- Acetylcysteine inhibits the reaction [febrifugine results in decreased cellular metabolic process], in Urinary Bladder, Cell Line, Tumor (PMID 38431229)
- febrifugine results in decreased cellular metabolic process, in Urinary Bladder, Cell Line, Tumor (PMID 38431229)
- febrifugine results in decreased DNA biosynthetic process, in Urinary Bladder, Cell Line, Tumor (PMID 38431229)
- febrifugine results in decreased DNA replication, in Urinary Bladder, Cell Line, Tumor (PMID 38431229)
- febrifugine affects mitotic cell cycle process, in Urinary Bladder, Cell Line, Tumor (PMID 38431229)
- [febrifugine affects mitotic cell cycle process] which results in decreased mitotic G2 phase, in Urinary Bladder, Cell Line, Tumor (PMID 38431229)
- [febrifugine affects mitotic cell cycle process] which results in increased mitotic G1 phase, in Urinary Bladder, Cell Line, Tumor (PMID 38431229)
- febrifugine affects reactive oxygen species metabolic process, in Urinary Bladder, Cell Line, Tumor (PMID 38431229)
- [febrifugine affects reactive oxygen species metabolic process] which results in increased abundance of Reactive Oxygen Species, in Urinary Bladder, Cell Line, Tumor (PMID 38431229)
- febrifugine affects regulation of mitochondrial membrane potential, in Urinary Bladder, Cell Line, Tumor, Mitochondria (PMID 38431229)
- febrifugine results in decreased steroid biosynthetic process, in Urinary Bladder, Cell Line, Tumor (PMID 38431229)
- febrifugine results in decreased wound healing, spreading of cells, in Urinary Bladder, Cell Line, Tumor (PMID 38431229)
